Reactions recorded in HMDB (Homo sapiens)

5,7-dihydroxy-6-[3,4,5-trihydroxy-6-(hydroxymethyl)oxan-2-yl]-8-(3,4,5-trihydroxyoxan-2-yl)-2-(2,4,5-trihydroxyphenyl)-4H-chromen-4-one = 2-(2,5-dihydroxy-4-methoxyphenyl)-5,7-dihydroxy-6-[3,4,5-trihydroxy-6-(hydroxymethyl)oxan-2-yl]-8-(3,4,5-trihydroxyoxan-2-yl)-4H-chromen-4-one
Lucenin 2,7-O-rhamnoside = {2-[2-(3,4-dihydroxyphenyl)-5-hydroxy-4-oxo-6-[3,4,5-trihydroxy-6-(hydroxymethyl)oxan-2-yl]-7-[(3,4,5-trihydroxy-6-methyloxan-2-yl)oxy]-4H-chromen-8-yl]-4,5-dihydroxy-6-(hydroxymethyl)oxan-3-yl}oxidanesulfonic acid
Lucenin 2,7-O-rhamnoside = {2-[2-(3,4-dihydroxyphenyl)-5-hydroxy-4-oxo-6-[3,4,5-trihydroxy-6-(hydroxymethyl)oxan-2-yl]-7-[(3,4,5-trihydroxy-6-methyloxan-2-yl)oxy]-4H-chromen-8-yl]-3,5-dihydroxy-6-(hydroxymethyl)oxan-4-yl}oxidanesulfonic acid
Lucenin 2,7-O-rhamnoside = {6-[2-(3,4-dihydroxyphenyl)-5-hydroxy-4-oxo-6-[3,4,5-trihydroxy-6-(hydroxymethyl)oxan-2-yl]-7-[(3,4,5-trihydroxy-6-methyloxan-2-yl)oxy]-4H-chromen-8-yl]-4,5-dihydroxy-2-(hydroxymethyl)oxan-3-yl}oxidanesulfonic acid
Lucenin 2,7-O-rhamnoside = {2-[2-(3,4-dihydroxyphenyl)-5-hydroxy-4-oxo-8-[3,4,5-trihydroxy-6-(hydroxymethyl)oxan-2-yl]-7-[(3,4,5-trihydroxy-6-methyloxan-2-yl)oxy]-4H-chromen-6-yl]-4,5-dihydroxy-6-(hydroxymethyl)oxan-3-yl}oxidanesulfonic acid
Lucenin 2,7-O-rhamnoside = {2-[2-(3,4-dihydroxyphenyl)-5-hydroxy-4-oxo-8-[3,4,5-trihydroxy-6-(hydroxymethyl)oxan-2-yl]-7-[(3,4,5-trihydroxy-6-methyloxan-2-yl)oxy]-4H-chromen-6-yl]-3,5-dihydroxy-6-(hydroxymethyl)oxan-4-yl}oxidanesulfonic acid
Lucenin 2,7-O-rhamnoside = {6-[2-(3,4-dihydroxyphenyl)-5-hydroxy-4-oxo-8-[3,4,5-trihydroxy-6-(hydroxymethyl)oxan-2-yl]-7-[(3,4,5-trihydroxy-6-methyloxan-2-yl)oxy]-4H-chromen-6-yl]-4,5-dihydroxy-2-(hydroxymethyl)oxan-3-yl}oxidanesulfonic acid
5,7-dihydroxy-6,8-bis[3,4,5-trihydroxy-6-(hydroxymethyl)oxan-2-yl]-2-(2,4,5-trihydroxyphenyl)-4H-chromen-4-one = 6-(2-{5,7-dihydroxy-4-oxo-6,8-bis[3,4,5-trihydroxy-6-(hydroxymethyl)oxan-2-yl]-4H-chromen-2-yl}-4,5-dihydroxyphenoxy)-3,4,5-trihydroxyoxane-2-carboxylic acid
5,7-dihydroxy-6,8-bis[3,4,5-trihydroxy-6-(hydroxymethyl)oxan-2-yl]-2-(2,4,5-trihydroxyphenyl)-4H-chromen-4-one = 6-(4-{5,7-dihydroxy-4-oxo-6,8-bis[3,4,5-trihydroxy-6-(hydroxymethyl)oxan-2-yl]-4H-chromen-2-yl}-2,5-dihydroxyphenoxy)-3,4,5-trihydroxyoxane-2-carboxylic acid
5,7-dihydroxy-6,8-bis[3,4,5-trihydroxy-6-(hydroxymethyl)oxan-2-yl]-2-(2,4,5-trihydroxyphenyl)-4H-chromen-4-one = 6-(5-{5,7-dihydroxy-4-oxo-6,8-bis[3,4,5-trihydroxy-6-(hydroxymethyl)oxan-2-yl]-4H-chromen-2-yl}-2,4-dihydroxyphenoxy)-3,4,5-trihydroxyoxane-2-carboxylic acid
5,7-dihydroxy-6,8-bis[3,4,5-trihydroxy-6-(hydroxymethyl)oxan-2-yl]-2-(2,4,5-trihydroxyphenyl)-4H-chromen-4-one = 3,4,5-trihydroxy-6-({7-hydroxy-4-oxo-6,8-bis[3,4,5-trihydroxy-6-(hydroxymethyl)oxan-2-yl]-2-(2,4,5-trihydroxyphenyl)-4H-chromen-5-yl}oxy)oxane-2-carboxylic acid
5,7-dihydroxy-6,8-bis[3,4,5-trihydroxy-6-(hydroxymethyl)oxan-2-yl]-2-(2,4,5-trihydroxyphenyl)-4H-chromen-4-one = 3,4,5-trihydroxy-6-({5-hydroxy-4-oxo-6,8-bis[3,4,5-trihydroxy-6-(hydroxymethyl)oxan-2-yl]-2-(2,4,5-trihydroxyphenyl)-4H-chromen-7-yl}oxy)oxane-2-carboxylic acid
5,7-dihydroxy-6,8-bis[3,4,5-trihydroxy-6-(hydroxymethyl)oxan-2-yl]-2-(2,4,5-trihydroxyphenyl)-4H-chromen-4-one = [(6-{5,7-dihydroxy-4-oxo-6-[3,4,5-trihydroxy-6-(hydroxymethyl)oxan-2-yl]-2-(2,4,5-trihydroxyphenyl)-4H-chromen-8-yl}-3,4,5-trihydroxyoxan-2-yl)methoxy]sulfonic acid
5,7-dihydroxy-6,8-bis[3,4,5-trihydroxy-6-(hydroxymethyl)oxan-2-yl]-2-(2,4,5-trihydroxyphenyl)-4H-chromen-4-one = [(6-{5,7-dihydroxy-4-oxo-8-[3,4,5-trihydroxy-6-(hydroxymethyl)oxan-2-yl]-2-(2,4,5-trihydroxyphenyl)-4H-chromen-6-yl}-3,4,5-trihydroxyoxan-2-yl)methoxy]sulfonic acid
5,7-dihydroxy-6,8-bis[3,4,5-trihydroxy-6-(hydroxymethyl)oxan-2-yl]-2-(2,4,5-trihydroxyphenyl)-4H-chromen-4-one = (2-{5,7-dihydroxy-4-oxo-6-[3,4,5-trihydroxy-6-(hydroxymethyl)oxan-2-yl]-2-(2,4,5-trihydroxyphenyl)-4H-chromen-8-yl}-4,5-dihydroxy-6-(hydroxymethyl)oxan-3-yl)oxidanesulfonic acid
5,7-dihydroxy-6,8-bis[3,4,5-trihydroxy-6-(hydroxymethyl)oxan-2-yl]-2-(2,4,5-trihydroxyphenyl)-4H-chromen-4-one = (2-{5,7-dihydroxy-4-oxo-6-[3,4,5-trihydroxy-6-(hydroxymethyl)oxan-2-yl]-2-(2,4,5-trihydroxyphenyl)-4H-chromen-8-yl}-3,5-dihydroxy-6-(hydroxymethyl)oxan-4-yl)oxidanesulfonic acid
5,7-dihydroxy-6,8-bis[3,4,5-trihydroxy-6-(hydroxymethyl)oxan-2-yl]-2-(2,4,5-trihydroxyphenyl)-4H-chromen-4-one = (6-{5,7-dihydroxy-4-oxo-6-[3,4,5-trihydroxy-6-(hydroxymethyl)oxan-2-yl]-2-(2,4,5-trihydroxyphenyl)-4H-chromen-8-yl}-4,5-dihydroxy-2-(hydroxymethyl)oxan-3-yl)oxidanesulfonic acid
5,7-dihydroxy-6,8-bis[3,4,5-trihydroxy-6-(hydroxymethyl)oxan-2-yl]-2-(2,4,5-trihydroxyphenyl)-4H-chromen-4-one = (2-{5,7-dihydroxy-4-oxo-8-[3,4,5-trihydroxy-6-(hydroxymethyl)oxan-2-yl]-2-(2,4,5-trihydroxyphenyl)-4H-chromen-6-yl}-4,5-dihydroxy-6-(hydroxymethyl)oxan-3-yl)oxidanesulfonic acid
5,7-dihydroxy-6,8-bis[3,4,5-trihydroxy-6-(hydroxymethyl)oxan-2-yl]-2-(2,4,5-trihydroxyphenyl)-4H-chromen-4-one = (2-{5,7-dihydroxy-4-oxo-8-[3,4,5-trihydroxy-6-(hydroxymethyl)oxan-2-yl]-2-(2,4,5-trihydroxyphenyl)-4H-chromen-6-yl}-3,5-dihydroxy-6-(hydroxymethyl)oxan-4-yl)oxidanesulfonic acid
5,7-dihydroxy-6,8-bis[3,4,5-trihydroxy-6-(hydroxymethyl)oxan-2-yl]-2-(2,4,5-trihydroxyphenyl)-4H-chromen-4-one = (6-{5,7-dihydroxy-4-oxo-8-[3,4,5-trihydroxy-6-(hydroxymethyl)oxan-2-yl]-2-(2,4,5-trihydroxyphenyl)-4H-chromen-6-yl}-4,5-dihydroxy-2-(hydroxymethyl)oxan-3-yl)oxidanesulfonic acid
5,7-dihydroxy-6,8-bis[3,4,5-trihydroxy-6-(hydroxymethyl)oxan-2-yl]-2-(2,4,5-trihydroxyphenyl)-4H-chromen-4-one = 2-(2,5-dihydroxy-4-methoxyphenyl)-5,7-dihydroxy-6,8-bis[3,4,5-trihydroxy-6-(hydroxymethyl)oxan-2-yl]-4H-chromen-4-one
2-(3,4-dihydroxyphenyl)-5,7-dihydroxy-3,6-bis[3,4,5-trihydroxy-6-(hydroxymethyl)oxan-2-yl]-4H-chromen-4-one = 6-(5-{5,7-dihydroxy-4-oxo-3,6-bis[3,4,5-trihydroxy-6-(hydroxymethyl)oxan-2-yl]-4H-chromen-2-yl}-2-hydroxyphenoxy)-3,4,5-trihydroxyoxane-2-carboxylic acid
2-(3,4-dihydroxyphenyl)-5,7-dihydroxy-3,6-bis[3,4,5-trihydroxy-6-(hydroxymethyl)oxan-2-yl]-4H-chromen-4-one = 6-{[2-(3,4-dihydroxyphenyl)-5-hydroxy-4-oxo-3,6-bis[3,4,5-trihydroxy-6-(hydroxymethyl)oxan-2-yl]-4H-chromen-7-yl]oxy}-3,4,5-trihydroxyoxane-2-carboxylic acid
2-(3,4-dihydroxyphenyl)-5,7-dihydroxy-3,6-bis[3,4,5-trihydroxy-6-(hydroxymethyl)oxan-2-yl]-4H-chromen-4-one = 6-(4-{5,7-dihydroxy-4-oxo-3,6-bis[3,4,5-trihydroxy-6-(hydroxymethyl)oxan-2-yl]-4H-chromen-2-yl}-2-hydroxyphenoxy)-3,4,5-trihydroxyoxane-2-carboxylic acid
2-(3,4-dihydroxyphenyl)-5,7-dihydroxy-3,6-bis[3,4,5-trihydroxy-6-(hydroxymethyl)oxan-2-yl]-4H-chromen-4-one = 6-{[2-(3,4-dihydroxyphenyl)-7-hydroxy-4-oxo-3,6-bis[3,4,5-trihydroxy-6-(hydroxymethyl)oxan-2-yl]-4H-chromen-5-yl]oxy}-3,4,5-trihydroxyoxane-2-carboxylic acid
2-(3,4-dihydroxyphenyl)-5,7-dihydroxy-3,6-bis[3,4,5-trihydroxy-6-(hydroxymethyl)oxan-2-yl]-4H-chromen-4-one = (5-{5,7-dihydroxy-4-oxo-3,6-bis[3,4,5-trihydroxy-6-(hydroxymethyl)oxan-2-yl]-4H-chromen-2-yl}-2-hydroxyphenyl)oxidanesulfonic acid
2-(3,4-dihydroxyphenyl)-5,7-dihydroxy-3,6-bis[3,4,5-trihydroxy-6-(hydroxymethyl)oxan-2-yl]-4H-chromen-4-one = ({6-[2-(3,4-dihydroxyphenyl)-5,7-dihydroxy-4-oxo-6-[3,4,5-trihydroxy-6-(hydroxymethyl)oxan-2-yl]-4H-chromen-3-yl]-3,4,5-trihydroxyoxan-2-yl}methoxy)sulfonic acid
2-(3,4-dihydroxyphenyl)-5,7-dihydroxy-3,6-bis[3,4,5-trihydroxy-6-(hydroxymethyl)oxan-2-yl]-4H-chromen-4-one = ({6-[2-(3,4-dihydroxyphenyl)-5,7-dihydroxy-4-oxo-3-[3,4,5-trihydroxy-6-(hydroxymethyl)oxan-2-yl]-4H-chromen-6-yl]-3,4,5-trihydroxyoxan-2-yl}methoxy)sulfonic acid
2-(3,4-dihydroxyphenyl)-5,7-dihydroxy-3,6-bis[3,4,5-trihydroxy-6-(hydroxymethyl)oxan-2-yl]-4H-chromen-4-one = {2-[2-(3,4-dihydroxyphenyl)-5,7-dihydroxy-4-oxo-6-[3,4,5-trihydroxy-6-(hydroxymethyl)oxan-2-yl]-4H-chromen-3-yl]-4,5-dihydroxy-6-(hydroxymethyl)oxan-3-yl}oxidanesulfonic acid
2-(3,4-dihydroxyphenyl)-5,7-dihydroxy-3,6-bis[3,4,5-trihydroxy-6-(hydroxymethyl)oxan-2-yl]-4H-chromen-4-one = {2-[2-(3,4-dihydroxyphenyl)-5,7-dihydroxy-4-oxo-6-[3,4,5-trihydroxy-6-(hydroxymethyl)oxan-2-yl]-4H-chromen-3-yl]-3,5-dihydroxy-6-(hydroxymethyl)oxan-4-yl}oxidanesulfonic acid
2-(3,4-dihydroxyphenyl)-5,7-dihydroxy-3,6-bis[3,4,5-trihydroxy-6-(hydroxymethyl)oxan-2-yl]-4H-chromen-4-one = {6-[2-(3,4-dihydroxyphenyl)-5,7-dihydroxy-4-oxo-6-[3,4,5-trihydroxy-6-(hydroxymethyl)oxan-2-yl]-4H-chromen-3-yl]-4,5-dihydroxy-2-(hydroxymethyl)oxan-3-yl}oxidanesulfonic acid
2-(3,4-dihydroxyphenyl)-5,7-dihydroxy-3,6-bis[3,4,5-trihydroxy-6-(hydroxymethyl)oxan-2-yl]-4H-chromen-4-one = {6-[2-(3,4-dihydroxyphenyl)-5,7-dihydroxy-4-oxo-3-[3,4,5-trihydroxy-6-(hydroxymethyl)oxan-2-yl]-4H-chromen-6-yl]-4,5-dihydroxy-2-(hydroxymethyl)oxan-3-yl}oxidanesulfonic acid
2-(3,4-dihydroxyphenyl)-5,7-dihydroxy-3,6-bis[3,4,5-trihydroxy-6-(hydroxymethyl)oxan-2-yl]-4H-chromen-4-one = {2-[2-(3,4-dihydroxyphenyl)-5,7-dihydroxy-4-oxo-3-[3,4,5-trihydroxy-6-(hydroxymethyl)oxan-2-yl]-4H-chromen-6-yl]-3,5-dihydroxy-6-(hydroxymethyl)oxan-4-yl}oxidanesulfonic acid
2-(3,4-dihydroxyphenyl)-5,7-dihydroxy-3,6-bis[3,4,5-trihydroxy-6-(hydroxymethyl)oxan-2-yl]-4H-chromen-4-one = {2-[2-(3,4-dihydroxyphenyl)-5,7-dihydroxy-4-oxo-3-[3,4,5-trihydroxy-6-(hydroxymethyl)oxan-2-yl]-4H-chromen-6-yl]-4,5-dihydroxy-6-(hydroxymethyl)oxan-3-yl}oxidanesulfonic acid
5,7-dihydroxy-2-phenyl-3,6-bis[3,4,5-trihydroxy-6-(hydroxymethyl)oxan-2-yl]-4H-chromen-4-one = 3,4,5-trihydroxy-6-({5-hydroxy-4-oxo-2-phenyl-3,6-bis[3,4,5-trihydroxy-6-(hydroxymethyl)oxan-2-yl]-4H-chromen-7-yl}oxy)oxane-2-carboxylic acid
5,7-dihydroxy-2-phenyl-3,6-bis[3,4,5-trihydroxy-6-(hydroxymethyl)oxan-2-yl]-4H-chromen-4-one = 3,4,5-trihydroxy-6-({7-hydroxy-4-oxo-2-phenyl-3,6-bis[3,4,5-trihydroxy-6-(hydroxymethyl)oxan-2-yl]-4H-chromen-5-yl}oxy)oxane-2-carboxylic acid
5,7-dihydroxy-2-phenyl-3,6-bis[3,4,5-trihydroxy-6-(hydroxymethyl)oxan-2-yl]-4H-chromen-4-one = [(6-{5,7-dihydroxy-4-oxo-2-phenyl-6-[3,4,5-trihydroxy-6-(hydroxymethyl)oxan-2-yl]-4H-chromen-3-yl}-3,4,5-trihydroxyoxan-2-yl)methoxy]sulfonic acid
5,7-dihydroxy-2-phenyl-3,6-bis[3,4,5-trihydroxy-6-(hydroxymethyl)oxan-2-yl]-4H-chromen-4-one = [(6-{5,7-dihydroxy-4-oxo-2-phenyl-3-[3,4,5-trihydroxy-6-(hydroxymethyl)oxan-2-yl]-4H-chromen-6-yl}-3,4,5-trihydroxyoxan-2-yl)methoxy]sulfonic acid
5,7-dihydroxy-2-phenyl-3,6-bis[3,4,5-trihydroxy-6-(hydroxymethyl)oxan-2-yl]-4H-chromen-4-one = (2-{5,7-dihydroxy-4-oxo-2-phenyl-6-[3,4,5-trihydroxy-6-(hydroxymethyl)oxan-2-yl]-4H-chromen-3-yl}-4,5-dihydroxy-6-(hydroxymethyl)oxan-3-yl)oxidanesulfonic acid
5,7-dihydroxy-2-phenyl-3,6-bis[3,4,5-trihydroxy-6-(hydroxymethyl)oxan-2-yl]-4H-chromen-4-one = (2-{5,7-dihydroxy-4-oxo-2-phenyl-6-[3,4,5-trihydroxy-6-(hydroxymethyl)oxan-2-yl]-4H-chromen-3-yl}-3,5-dihydroxy-6-(hydroxymethyl)oxan-4-yl)oxidanesulfonic acid
5,7-dihydroxy-2-phenyl-3,6-bis[3,4,5-trihydroxy-6-(hydroxymethyl)oxan-2-yl]-4H-chromen-4-one = (6-{5,7-dihydroxy-4-oxo-2-phenyl-6-[3,4,5-trihydroxy-6-(hydroxymethyl)oxan-2-yl]-4H-chromen-3-yl}-4,5-dihydroxy-2-(hydroxymethyl)oxan-3-yl)oxidanesulfonic acid
5,7-dihydroxy-2-phenyl-3,6-bis[3,4,5-trihydroxy-6-(hydroxymethyl)oxan-2-yl]-4H-chromen-4-one = (6-{5,7-dihydroxy-4-oxo-2-phenyl-3-[3,4,5-trihydroxy-6-(hydroxymethyl)oxan-2-yl]-4H-chromen-6-yl}-4,5-dihydroxy-2-(hydroxymethyl)oxan-3-yl)oxidanesulfonic acid
5,7-dihydroxy-2-phenyl-3,6-bis[3,4,5-trihydroxy-6-(hydroxymethyl)oxan-2-yl]-4H-chromen-4-one = (2-{5,7-dihydroxy-4-oxo-2-phenyl-3-[3,4,5-trihydroxy-6-(hydroxymethyl)oxan-2-yl]-4H-chromen-6-yl}-3,5-dihydroxy-6-(hydroxymethyl)oxan-4-yl)oxidanesulfonic acid
5,7-dihydroxy-2-phenyl-3,6-bis[3,4,5-trihydroxy-6-(hydroxymethyl)oxan-2-yl]-4H-chromen-4-one = (2-{5,7-dihydroxy-4-oxo-2-phenyl-3-[3,4,5-trihydroxy-6-(hydroxymethyl)oxan-2-yl]-4H-chromen-6-yl}-4,5-dihydroxy-6-(hydroxymethyl)oxan-3-yl)oxidanesulfonic acid
5,7-dihydroxy-2-(3-hydroxyphenyl)-3,6-bis[3,4,5-trihydroxy-6-(hydroxymethyl)oxan-2-yl]-4H-chromen-4-one = 6-(3-{5,7-dihydroxy-4-oxo-3,6-bis[3,4,5-trihydroxy-6-(hydroxymethyl)oxan-2-yl]-4H-chromen-2-yl}phenoxy)-3,4,5-trihydroxyoxane-2-carboxylic acid
5,7-dihydroxy-2-(3-hydroxyphenyl)-3,6-bis[3,4,5-trihydroxy-6-(hydroxymethyl)oxan-2-yl]-4H-chromen-4-one = 3,4,5-trihydroxy-6-{[5-hydroxy-2-(3-hydroxyphenyl)-4-oxo-3,6-bis[3,4,5-trihydroxy-6-(hydroxymethyl)oxan-2-yl]-4H-chromen-7-yl]oxy}oxane-2-carboxylic acid
5,7-dihydroxy-2-(3-hydroxyphenyl)-3,6-bis[3,4,5-trihydroxy-6-(hydroxymethyl)oxan-2-yl]-4H-chromen-4-one = 3,4,5-trihydroxy-6-{[7-hydroxy-2-(3-hydroxyphenyl)-4-oxo-3,6-bis[3,4,5-trihydroxy-6-(hydroxymethyl)oxan-2-yl]-4H-chromen-5-yl]oxy}oxane-2-carboxylic acid
5,7-dihydroxy-2-(3-hydroxyphenyl)-3,6-bis[3,4,5-trihydroxy-6-(hydroxymethyl)oxan-2-yl]-4H-chromen-4-one = ({6-[5,7-dihydroxy-2-(3-hydroxyphenyl)-4-oxo-6-[3,4,5-trihydroxy-6-(hydroxymethyl)oxan-2-yl]-4H-chromen-3-yl]-3,4,5-trihydroxyoxan-2-yl}methoxy)sulfonic acid
5,7-dihydroxy-2-(3-hydroxyphenyl)-3,6-bis[3,4,5-trihydroxy-6-(hydroxymethyl)oxan-2-yl]-4H-chromen-4-one = ({6-[5,7-dihydroxy-2-(3-hydroxyphenyl)-4-oxo-3-[3,4,5-trihydroxy-6-(hydroxymethyl)oxan-2-yl]-4H-chromen-6-yl]-3,4,5-trihydroxyoxan-2-yl}methoxy)sulfonic acid
5,7-dihydroxy-2-(3-hydroxyphenyl)-3,6-bis[3,4,5-trihydroxy-6-(hydroxymethyl)oxan-2-yl]-4H-chromen-4-one = {2-[5,7-dihydroxy-2-(3-hydroxyphenyl)-4-oxo-6-[3,4,5-trihydroxy-6-(hydroxymethyl)oxan-2-yl]-4H-chromen-3-yl]-4,5-dihydroxy-6-(hydroxymethyl)oxan-3-yl}oxidanesulfonic acid
5,7-dihydroxy-2-(3-hydroxyphenyl)-3,6-bis[3,4,5-trihydroxy-6-(hydroxymethyl)oxan-2-yl]-4H-chromen-4-one = {2-[5,7-dihydroxy-2-(3-hydroxyphenyl)-4-oxo-6-[3,4,5-trihydroxy-6-(hydroxymethyl)oxan-2-yl]-4H-chromen-3-yl]-3,5-dihydroxy-6-(hydroxymethyl)oxan-4-yl}oxidanesulfonic acid
5,7-dihydroxy-2-(3-hydroxyphenyl)-3,6-bis[3,4,5-trihydroxy-6-(hydroxymethyl)oxan-2-yl]-4H-chromen-4-one = {6-[5,7-dihydroxy-2-(3-hydroxyphenyl)-4-oxo-6-[3,4,5-trihydroxy-6-(hydroxymethyl)oxan-2-yl]-4H-chromen-3-yl]-4,5-dihydroxy-2-(hydroxymethyl)oxan-3-yl}oxidanesulfonic acid
5,7-dihydroxy-2-(3-hydroxyphenyl)-3,6-bis[3,4,5-trihydroxy-6-(hydroxymethyl)oxan-2-yl]-4H-chromen-4-one = {6-[5,7-dihydroxy-2-(3-hydroxyphenyl)-4-oxo-3-[3,4,5-trihydroxy-6-(hydroxymethyl)oxan-2-yl]-4H-chromen-6-yl]-4,5-dihydroxy-2-(hydroxymethyl)oxan-3-yl}oxidanesulfonic acid
5,7-dihydroxy-2-(3-hydroxyphenyl)-3,6-bis[3,4,5-trihydroxy-6-(hydroxymethyl)oxan-2-yl]-4H-chromen-4-one = {2-[5,7-dihydroxy-2-(3-hydroxyphenyl)-4-oxo-3-[3,4,5-trihydroxy-6-(hydroxymethyl)oxan-2-yl]-4H-chromen-6-yl]-3,5-dihydroxy-6-(hydroxymethyl)oxan-4-yl}oxidanesulfonic acid
5,7-dihydroxy-2-(3-hydroxyphenyl)-3,6-bis[3,4,5-trihydroxy-6-(hydroxymethyl)oxan-2-yl]-4H-chromen-4-one = {2-[5,7-dihydroxy-2-(3-hydroxyphenyl)-4-oxo-3-[3,4,5-trihydroxy-6-(hydroxymethyl)oxan-2-yl]-4H-chromen-6-yl]-4,5-dihydroxy-6-(hydroxymethyl)oxan-3-yl}oxidanesulfonic acid
5-hydroxy-7-methoxy-2-phenyl-6,8-bis[3,4,5-trihydroxy-6-(hydroxymethyl)oxan-2-yl]-4H-chromen-4-one = 3,4,5-trihydroxy-6-({7-methoxy-4-oxo-2-phenyl-6,8-bis[3,4,5-trihydroxy-6-(hydroxymethyl)oxan-2-yl]-4H-chromen-5-yl}oxy)oxane-2-carboxylic acid
5-hydroxy-7-methoxy-2-phenyl-6,8-bis[3,4,5-trihydroxy-6-(hydroxymethyl)oxan-2-yl]-4H-chromen-4-one = [(3,4,5-trihydroxy-6-{5-hydroxy-7-methoxy-4-oxo-2-phenyl-8-[3,4,5-trihydroxy-6-(hydroxymethyl)oxan-2-yl]-4H-chromen-6-yl}oxan-2-yl)methoxy]sulfonic acid
5-hydroxy-7-methoxy-2-phenyl-6,8-bis[3,4,5-trihydroxy-6-(hydroxymethyl)oxan-2-yl]-4H-chromen-4-one = [(3,4,5-trihydroxy-6-{5-hydroxy-7-methoxy-4-oxo-2-phenyl-6-[3,4,5-trihydroxy-6-(hydroxymethyl)oxan-2-yl]-4H-chromen-8-yl}oxan-2-yl)methoxy]sulfonic acid
5-hydroxy-7-methoxy-2-phenyl-6,8-bis[3,4,5-trihydroxy-6-(hydroxymethyl)oxan-2-yl]-4H-chromen-4-one = (4,5-dihydroxy-2-{5-hydroxy-7-methoxy-4-oxo-2-phenyl-8-[3,4,5-trihydroxy-6-(hydroxymethyl)oxan-2-yl]-4H-chromen-6-yl}-6-(hydroxymethyl)oxan-3-yl)oxidanesulfonic acid
5-hydroxy-7-methoxy-2-phenyl-6,8-bis[3,4,5-trihydroxy-6-(hydroxymethyl)oxan-2-yl]-4H-chromen-4-one = (3,5-dihydroxy-2-{5-hydroxy-7-methoxy-4-oxo-2-phenyl-8-[3,4,5-trihydroxy-6-(hydroxymethyl)oxan-2-yl]-4H-chromen-6-yl}-6-(hydroxymethyl)oxan-4-yl)oxidanesulfonic acid